Organism: Drosophila melanogaster

Receptors in cell-cell communication lists:
arr: listed by FlyPhoneDB, FlyPhoneDB2; WNT signaling pathway; high rank; annotation
fj (Extracellular serine/threonine protein kinase four-jointed): listed by FlyPhoneDB, FlyPhoneDB2; other; high rank; annotation
fz (Frizzled): listed by FlyPhoneDB, FlyPhoneDB2; WNT signaling pathway; high rank; annotation
fz2 (Frizzled-2): listed by FlyPhoneDB, FlyPhoneDB2; WNT signaling pathway; high rank; annotation
fz3 (Frizzled-3): listed by FlyPhoneDB, FlyPhoneDB2; WNT signaling pathway; high rank; annotation
fz4 (Frizzled-4): listed by FlyPhoneDB, FlyPhoneDB2; WNT signaling pathway; high rank; annotation
otk (Tyrosine-protein kinase-like otk): listed by FlyPhoneDB, FlyPhoneDB2; other; high rank; annotation
CG14866: listed by FlyPhoneDB2; other; moderate rank; prediction
Nrk (Tyrosine-protein kinase transmembrane receptor Ror2): listed by FlyPhoneDB2; other; moderate rank; prediction

Ligand: Wnt4
Protein name: Protein Wnt-4